Organism: Homo sapiens
Category: Metabolite Pathway / Metabolic

Description
Phosphatidylethanolamines (PE) are a class of phospholipids that incorporate a phosphoric acid headgroup into a diacylglycerol backbone. They are the second most abundant phospholipid in eukaryotic cell membranes, and contrary to phosphatidylcholine, it is concentrated with phosphatidylserine in the cell membrane's inner leaflet. In Homo sapiens, there exist two phosphatidylethanolamine biosynthesis pathways. In the visualization, all enzymes that are dark green in colour are membrane-localized. The first pathway synthesizes phosphatidylethanolamine from ethanolamine via the Kennedy pathway. First, the cytosol-localized enzyme choline/ethanolamine kinase catalyzes the conversion of choline into phosphocholine. Second, choline-phosphate cytidylyltransferase, localized to the endoplasmic reticulum membrane, catalyzes the conversion of phosphocholine to CDP-choline. Last, choline/ethanolaminephosphotransferase catalyzes phosphatidylcholine biosynthesis from CDP-choline. It requires either magnesium or manganese ions as cofactors. Phosphatidylethanolamine is also synthesized from phosphatidylserine at the mitochondrial inner membrane by phosphatidylserine decarboxylase. Phosphatidylserine, itself, is synthesized using a base-exchange reaction with phosphatidylcholine. This reaction is catalyzed by phosphatidylserine synthase which is located in the endoplasmic reticulum membrane.

Reactions
1. PC(13M5/11D3) + L-Serine => Choline + PS(13M5/11D3); catalysed by Phosphatidylserine synthase 1 (PTDSS1); EC 2.7.8.-
2. PS(13M5/11D3) => PE(13M5/11D3) + Carbon dioxide; catalysed by Phosphatidylserine decarboxylase proenzyme (PISD)
3. Ethanolamine + Adenosine triphosphate => Adenosine diphosphate + Hydrogen Ion + O-Phosphoethanolamine; catalysed by Choline kinase alpha (CHKA); EC 2.7.1.82
4. Cytidine triphosphate + O-Phosphoethanolamine => CDP-Ethanolamine + Pyrophosphate; catalysed by Ethanolamine-phosphate cytidylyltransferase (PCYT2); EC 2.7.7.14
5. DG(13M5/11D3/0:0) + CDP-Ethanolamine => Cytidine monophosphate + PE(13M5/11D3); catalysed by Choline/ethanolaminephosphotransferase 1 (CEPT1)

Linked pathways
Phosphatidylcholine Biosynthesis via PC(13M5/11D3)

Proteins
Phosphatidylserine synthase 1 (PTDSS1, P48651); Phosphatidylserine decarboxylase proenzyme (PISD, Q9UG56); Ethanolamine-phosphate cytidylyltransferase (PCYT2, Q99447); Choline/ethanolaminephosphotransferase 1 (CEPT1, Q9Y6K0); Choline kinase alpha (CHKA, P35790)

Metabolites
Adenosine diphosphate; Adenosine triphosphate; CDP-Ethanolamine; Carbon dioxide; Choline; Cytidine monophosphate; Cytidine triphosphate; DG(13M5/11D3/0:0); Ethanolamine; Hydrogen Ion; L-Serine; O-Phosphoethanolamine; PC(13M5/11D3); PE(13M5/11D3); PS(13M5/11D3); Pyrophosphate

References
PMID 22791820, PMID 10893425, PMID 19915674, PMID 1618328, PMID 16554811, PMID 15489334, PMID 9083101, PMID 14702039

Pathway: Phosphatidylethanolamine Biosynthesis PE(13M5/11D3) (SMP0030385, PW031267)